Signal transduction pathway elicited by Env interaction with CCR5 required for Rac-1 activation and membrane fusion
Induction of the Gαq Signaling Cascade by the Human Immunodeficiency Virus Envelope Is Required for Virus Entry . Brooke Harmon, et al. J Virol. 2008 Sep;82(18):9191-9205. PMC2546909, FIG. 1

Model of signal transduction pathway elicited by Env interaction with CCR5 required for Rac-1 activation and membrane fusion. This study establishes the roles of various signaling molecules during HIV-1-induced membrane fusion by examining the effects of selective inhibitors and siRNA targeting the Gαq pathway using Rac-1 activation, virus entry, and infection assays. Signaling molecules previously shown to be activated by gp120 are shown in bold, and confirmed pathways are shown with a solid line (, , , , ). Suspected factors that may be involved are shown in lightface font, and potential pathways are shown with dotted lines. Ras is shown in black because it was shown to be activated by Env in this study. Open boxes represent siRNA or selective small-molecule inhibitors used to inhibit Gαq and molecules downstream of Gαq.

Text mining of the figure suggests these Homo sapiens genes: CCR5, TG, TIAM1
